A lipid-related gene of Mus musculus (LIPID MAPS Proteome Database).

Function: Binds to promoters containing the sequence element 5'- AACGACCGACCTTGAG-3'. Plays a role in the regulation of gene expression in liver and pancreas. May play a role in embryonic development (By similarity). {ECO:0000250}.
Similarity: Belongs to the nuclear hormone receptor family. NR5 subfamily. {ECO:0000305}.
Similarity: Contains 1 nuclear receptor DNA-binding domain. {ECO:0000255 PROSITE-ProRule:PRU00407}.
Subcellular Location: Nucleus {ECO:0000305}.
Subunit: Binds DNA as a monomer (By similarity). Interacts with GRIP1, NCOA2 and NR0B2. {ECO:0000250, ECO:0000269 PubMed:12820970, ECO:0000269 PubMed:15976031}.
KEGG pathways: Maturity onset diabetes of the young
Reactome pathways: Regulation of gene expression in early pancreatic precursor cells
GO function: DNA binding (IDA); phospholipid binding (IEA); RNA polymerase II core promoter proximal region sequence-specific DNA binding (IDA); RNA polymerase II core promoter proximal region sequence-specific DNA binding transcription factor activity involved in positive regulation of transcription (IDA); sequence-specific DNA binding transcription factor activity (ISS); steroid hormone receptor activity (IEA); zinc ion binding (IEA)
GO process: bile acid metabolic process (IMP); cholesterol homeostasis (IMP); endocrine pancreas development (TAS); positive regulation of transcription from RNA polymerase II promoter (IDA); positive regulation of viral genome replication (IEA); regulation of cell proliferation (IGI); regulation of transcription, DNA-templated (ISS)
GO component: cytosol (TAS); nucleus (IDA)
Domains: Nuclear hormone receptor, ligand-binding; Nuclear hormone receptor, ligand-binding, core; Steroid hormone receptor; Steroidogenic_factor_1; Zinc finger, NHR/GATA-type; Zinc finger, nuclear hormone receptor-type

The entry described above is Nr5a2, nuclear receptor subfamily 5, group A, member 2 (Mus musculus).